Pathway figure: Innate immune functions of bitter taste receptors across physiological systems
Paper: Innate immune functions of bitter taste receptors across physiological systems. Xinyao Huang, et al. J Transl Med. 2026;24(NA). PMC12983526, F7
Possible Homo sapiens genes, matched automatically to the figure's text: CAMK2G, GABPA, NFE2L2, KEAP1, NFKB1, IL18, CXCL10, CXCL11, CXCL12, CXCL13, CXCL14, CXCL9, PF4, CXCL1, CXCL2, CXCL3, CXCL5, CXCL6, CXCL8, PPBP, MYLK, MYLK2, MYLK3, MLC1, FAM20C

Caption: In the circulatory system, in cardiomyocytes, pathological activation of TAS2R or disruptions in its signaling pathway inhibit the nuclear translocation of Nrf-2, thereby downregulating the synthesis and secretion of protective and detoxifying enzymes. Concurrently, TAS2R activation promotes the expression of inflammation-related genes via the CaMK II and NF-κB/IκB signaling pathways and produces inflammatory factors like IL-1β and IL-18 through the NLRP3 pathway, further amplifying the inflammatory response and ultimately inducing neuroinflammation. Both of these effects influence immune cells in cardiac capillaries. In vascular smooth muscle cells, dextromethorphan activates TAS2R, leading to a significant increase in IP3 and Ca2+ levels, which in turn activates myosin light chain kinase (MLCK), resulting in an increase in the phosphorylated form of MLC (pMLC) and promoting the contraction of pulmonary artery smooth muscle, thereby affecting vascular contraction status and blood flow regulation. In monocytes/macrophages, TAS2R activation by absinthin reduces ROS and RNS levels via signaling pathways, providing antioxidant and antimicrobial effects
